Protein lipoylation via endogenous pathway in Xanthomonas euvesicatoria pv. vesicatoria (strain 85-10) (Xanthomonas campestris pv. vesicatoria)

Class: Protein modification

Sub-pathway: protein N(6)-(lipoyl)lysine from octanoyl-[acyl-carrier-protein]
Step 1 of 2: Octanoyltransferase, gene lipB (XCV0728), UniProt Q3BXQ4, EC 2.3.1.181
  octanoyl-[ACP] + L-lysyl-[protein] = N(6)-octanoyl-L-lysyl-[protein] + holo-[ACP] + H(+) [RHEA:17665]
  Location: Cytoplasm
  Function: Catalyzes the transfer of endogenously produced octanoic acid from octanoyl-acyl-carrier-protein onto the lipoyl domains of lipoate-dependent enzymes. Lipoyl-ACP can also act as a substrate although octanoyl-ACP is likely to be the physiological substrate.
  Evidence for the pathway: by sequence model
Step 2 of 2: Lipoyl synthase, gene lipA (XCV0729), UniProt Q3BXQ3, EC 2.8.1.8
  [[Fe-S] cluster scaffold protein carrying a second [4Fe-4S](2+) cluster] + N(6)-octanoyl-L-lysyl-[protein] + 2 oxidized [2Fe-2S]-[ferredoxin] + 2 S-adenosyl-L-methionine + 4 H(+) = [[Fe-S] cluster scaffold protein] + N(6)-[(R)-dihydrolipoyl]-L-lysyl-[protein] + 4 Fe(3+) + 2 hydrogen sulfide + 2 5'-deoxyadenosine + 2 L-methionine + 2 reduced [2Fe-2S]-[ferredoxin] [RHEA:16585]
  Cofactors: [4Fe-4S] cluster
  Location: Cytoplasm
  Function: Catalyzes the radical-mediated insertion of two sulfur atoms into the C-6 and C-8 positions of the octanoyl moiety bound to the lipoyl domains of lipoate-dependent enzymes, thereby converting the octanoylated domains into lipoylated derivatives.
  Evidence for the pathway: by sequence model
